oleandrigenin
Homo sapiens, Comparative Toxicogenomics Database, MeSH C008701

Oleandrigenin results in increased activity of protein:
- CASP3, CASP7 (PMID 32645647)

Oleandrigenin results in increased cleavage of protein:
- PARP1 (PMID 32645647)

Oleandrigenin results in decreased expression of protein:
- TP53 (PMID 32645647)

Interactions in context:
- oleandrigenin results in decreased phosphorylation of and results in decreased expression of RB1 protein (PMID 32645647)

Effects on cell and tissue processes:
- oleandrigenin results in increased positive regulation of apoptotic process, in HeLa Cells (PMID 32645647)
